A compound

Properties:
  Formula: C27H26O5
  Exact mass: 430.1780
  Mol weight: 430.49

Name of this compound: 2,2-Dimethyl-3,4-bis(4-methoxyphenyl)-2H-1-benzopyran-7-ol acetate
KEGG compound C15027

Cross-references:
  PubChem: 17396024
  ChEBI: 79549
  NIKKAJI: J2.791.705D
